Peptidoglycan biosynthesis in Baumannia cicadellinicola subsp. Homalodisca coagulata

Class: Cell wall biogenesis

Member: D-alanine--D-alanine ligase, gene ddl (BCI_0388), UniProt Q1LT82, EC 6.3.2.4
  2 D-alanine + ATP = D-alanyl-D-alanine + ADP + phosphate + H(+) [RHEA:11224]
  Cofactors: Mg(2+), Mn(2+)
  Location: Cytoplasm
  Evidence for the pathway: by sequence model
Member: UDP-N-acetylglucosamine 1-carboxyvinyltransferase, gene murA (BCI_0028), UniProt Q1LU57, EC 2.5.1.7
  phosphoenolpyruvate + UDP-N-acetyl-alpha-D-glucosamine = UDP-N-acetyl-3-O-(1-carboxyvinyl)-alpha-D-glucosamine + phosphate [RHEA:18681]
  Location: Cytoplasm
  Evidence for the pathway: by sequence model
Member: UDP-N-acetylmuramate--L-alanine ligase, gene murC (BCI_0518), UniProt Q1LSW6, EC 6.3.2.8
  UDP-N-acetyl-alpha-D-muramate + L-alanine + ATP = UDP-N-acetyl-alpha-D-muramoyl-L-alanine + ADP + phosphate + H(+) [RHEA:23372]
  Location: Cytoplasm
  Evidence for the pathway: by sequence model
Member: UDP-N-acetylmuramoylalanine--D-glutamate ligase, gene murD (BCI_0520), UniProt Q1LSW4, EC 6.3.2.9
  UDP-N-acetyl-alpha-D-muramoyl-L-alanine + D-glutamate + ATP = UDP-N-acetyl-alpha-D-muramoyl-L-alanyl-D-glutamate + ADP + phosphate + H(+) [RHEA:16429]
  Location: Cytoplasm
  Function: Cell wall formation. Catalyzes the addition of glutamate to the nucleotide precursor UDP-N-acetylmuramoyl-L-alanine (UMA).
  Evidence for the pathway: by sequence model
Member: UDP-N-acetylglucosamine--N-acetylmuramyl-(pentapeptide) pyrophosphoryl-undecaprenol N-acetylglucosamine transferase, gene murG (BCI_0519), UniProt Q1LSW5, EC 2.4.1.227
  di-trans,octa-cis-undecaprenyl diphospho-N-acetyl-alpha-D-muramoyl-L-alanyl-D-glutamyl-meso-2,6-diaminopimeloyl-D-alanyl-D-alanine + UDP-N-acetyl-alpha-D-glucosamine = di-trans,octa-cis-undecaprenyl diphospho-[N-acetyl-alpha-D-glucosaminyl-(1->4)]-N-acetyl-alpha-D-muramoyl-L-alanyl-D-glutamyl-meso-2,6-diaminopimeloyl-D-alanyl-D-alanine + UDP + H(+) [RHEA:31227]
  Location: Cell membrane; Peripheral membrane protein; Cytoplasmic side
  Evidence for the pathway: by sequence model
